# 3,4-Dihydroxypyridine
KEGG compound C02932

Properties:
* Formula: C5H5NO2
* Exact mass: 111.0320
* Mol weight: 111.10

Reactions:
* O-Acetyl-L-serine + 3,4-Dihydroxypyridine + H+ <=> 3-(3,4-Dihydroxypyridin-1-yl)-L-alanine + Acetate (R04091, EC 2.5.1.52)

Cross-references:
* CAS: 10182-48-6
* PubChem: 5853
* ChEBI: 29053
* J-GLOBAL: J743.978D
